Organism: Homo sapiens
Source: PhosphoSitePlus regulatory sites

Modified sites with a known effect (1):
- S14 phosphorylation: ELRTAKDsDDDDDVA | function: activity, induced; molecular association, regulation; protein conformation | process: exocytosis, altered; exocytosis, induced | protein binding: DAT (induced); STXBP1 (disrupted) | PMID 19748891; 25774383; 34948351

Protein: STX1A (syntaxin 1A)
Protein type: Membrane protein, integral; Vesicle
UniProt: Q16623
